CCT7 (SGD:S000003647)
Organism: Saccharomyces cerevisiae S288C
Type: Gene Ontology causal activity model

Annotated activities:
- CCT7 acts in protein folding [direct assay: PMID 16762366]
- CCT7 has obsolete unfolded protein binding [direct assay: PMID 16762366]
Other statements:
- CCT7 (contributes to ATP-dependent protein folding chaperone (part of protein folding; input ACT1)) [direct assay: PMID 16762366]
- CCT7 (located in cytoplasm) [high throughput direct assay: PMID 11914276]
- CCT7 (part of chaperonin-containing T-complex) [direct assay: PMID 16762366]
- CCT7 (part of chaperonin-containing T-complex) [physical interaction: PMID 15704212]